Gpr39 (MGI:MGI:1918361)
GO-CAM causal activity model. Organism: Mus musculus.

Annotated activities:
- Gpr39 has G protein-coupled receptor activity [PMID 26375174]
- Gpr39 acts causally upstream of or within positive regulation of release of sequestered calcium ion into cytosol (occurs in hippocampal neuron) [PMID 26375174]
- Gpr39 acts causally upstream of or within cellular response to zinc ion (occurs in fibroblast; occurs in small intestine) [PMID 23133519]
- Gpr39 acts causally upstream of or within diet induced thermogenesis [PMID 21784784]
- Gpr39 acts causally upstream of or within positive regulation of release of sequestered calcium ion into cytosol [PMID 23133519]
- Gpr39 acts causally upstream of or within positive regulation of insulin secretion [PMID 19213841]
- Gpr39 acts causally upstream of or within cellular response to zinc ion (occurs in hippocampal neuron) [PMID 26375174]
- Gpr39 acts causally upstream of or within regulation of membrane potential (occurs in small intestine) [PMID 23133519]
- Gpr39 acts causally upstream of or within adult feeding behavior [PMID 17030183]
- Gpr39 acts causally upstream of or within regulation of intracellular pH (occurs in hippocampal neuron) [PMID 26375174]
- Gpr39 acts causally upstream of or within regulation of lipid metabolic process [PMID 21784784]
- Gpr39 acts causally upstream of or within gastric emptying (occurs in stomach) [PMID 17030183]
- Gpr39 acts causally upstream of or within glucose homeostasis [PMID 19213833]
- Gpr39 acts causally upstream of or within positive regulation of MAP kinase activity (input Mapk1; input Mapk3) [PMID 26375174]
- Gpr39 acts causally upstream of or within negative regulation of gastric acid secretion [PMID 17030183]
- Gpr39 acts causally upstream of or within positive regulation of insulin secretion involved in cellular response to glucose stimulus [PMID 19213833]
- Gpr39 acts causally upstream of or within cholesterol homeostasis [PMID 17030183]
Other statements:
- Gpr39 has no recorded location [GO_REF:0000015]